kavain
Homo sapiens, Comparative Toxicogenomics Database, MeSH C011889

Kavain results in decreased activity of protein:
- CES1 (PMID 35278473)

Kavain results in increased expression of mRNA:
- UTRN (PMID 22028826)

Interactions in context:
- kavain inhibits the reaction [[CES1 protein results in increased metabolism of Oseltamivir] which results in increased abundance of oseltamivir carboxylate] (PMID 35278473)
- CYP1A2 protein results in increased glutathionylation of kavain (PMID 31265262)
- CYP2C19 protein results in increased glucuronidation of kavain (PMID 31265262)
- CYP2C19 protein results in increased glutathionylation of kavain (PMID 31265262)
- CYP2C19 protein results in increased oxidation of kavain (PMID 31265262)
- CYP2C19 protein results in increased sulfation of kavain (PMID 31265262)
- CYP2C8 protein results in increased glutathionylation of kavain (PMID 31265262)
- CYP2C8 protein results in increased oxidation of kavain (PMID 31265262)
- CYP2D6 protein results in increased glutathionylation of kavain (PMID 31265262)
- CYP2D6 protein results in increased oxidation of kavain (PMID 31265262)
- CYP3A4 protein results in increased glutathionylation of kavain (PMID 31265262)
- CYP3A4 protein results in increased oxidation of kavain (PMID 31265262)

Effects on cell and tissue processes:
- [CYP1A2 protein results in increased demethylation] which results in increased metabolism of kavain, in Cell-Free System (PMID 31265262)
- [CYP2C19 protein results in increased demethylation] which results in increased metabolism of kavain, in Cell-Free System (PMID 31265262)
